Pathway: isopentenyl diphosphate biosynthesis via DXP pathway
Organism: Chlorobium phaeovibrioides (strain DSM 265 / 1930) (Prosthecochloris vibrioformis (strain DSM 265))

Class: Isoprenoid biosynthesis

Sub-pathway: isopentenyl diphosphate from 1-deoxy-D-xylulose 5-phosphate
Step 1 of 6: 1-deoxy-D-xylulose 5-phosphate reductoisomerase, gene dxr (Cvib_0138), UniProt A4SCF3, EC 1.1.1.267
  1-deoxy-D-xylulose 5-phosphate + NADPH + H(+) => 2-C-methyl-D-erythritol 4-phosphate + NADP(+) [RHEA:13717]
  Cofactors: Mg(2+), Mn(2+)
  Function: Catalyzes the NADPH-dependent rearrangement and reduction of 1-deoxy-D-xylulose-5-phosphate (DXP) to 2-C-methyl-D-erythritol 4-phosphate (MEP).
  Evidence for the pathway: by sequence model
Step 2 of 6: 2-C-methyl-D-erythritol 4-phosphate cytidylyltransferase, gene ispD (Cvib_1049), UniProt A4SF04, EC 2.7.7.60
  2-C-methyl-D-erythritol 4-phosphate + CTP + H(+) = 4-CDP-2-C-methyl-D-erythritol + diphosphate [RHEA:13429]
  Evidence for the pathway: by sequence model
Step 3 of 6: 4-diphosphocytidyl-2-C-methyl-D-erythritol kinase, gene ispE (Cvib_1321), UniProt A4SFS4, EC 2.7.1.148
  4-CDP-2-C-methyl-D-erythritol + ATP = 4-CDP-2-C-methyl-D-erythritol 2-phosphate + ADP + H(+) [RHEA:18437]
  Evidence for the pathway: by sequence model
Step 4 of 6: 2-C-methyl-D-erythritol 2,4-cyclodiphosphate synthase, gene ispF (Cvib_1388), UniProt A4SFZ0, EC 4.6.1.12
  4-CDP-2-C-methyl-D-erythritol 2-phosphate = 2-C-methyl-D-erythritol 2,4-cyclic diphosphate + CMP [RHEA:23864]
  Cofactors: a divalent metal cation
  Function: Involved in the biosynthesis of isopentenyl diphosphate (IPP) and dimethylallyl diphosphate (DMAPP), two major building blocks of isoprenoid compounds. Catalyzes the conversion of 4-diphosphocytidyl-2-C-methyl-D-erythritol 2-phosphate (CDP-ME2P) to 2-C-methyl-D-erythritol 2,4-cyclodiphosphate (ME-CPP) with a corresponding release of cytidine 5-monophosphate (CMP).
  Evidence for the pathway: by sequence model
Step 6 of 6: 4-hydroxy-3-methylbut-2-enyl diphosphate reductase, gene ispH (Cvib_1518), UniProt A4SGC0, EC 1.17.7.4
  isopentenyl diphosphate + 2 oxidized [2Fe-2S]-[ferredoxin] + H2O = (2E)-4-hydroxy-3-methylbut-2-enyl diphosphate + 2 reduced [2Fe-2S]-[ferredoxin] + 2 H(+) [RHEA:24488]
  dimethylallyl diphosphate + 2 oxidized [2Fe-2S]-[ferredoxin] + H2O = (2E)-4-hydroxy-3-methylbut-2-enyl diphosphate + 2 reduced [2Fe-2S]-[ferredoxin] + 2 H(+) [RHEA:24825]
  Cofactors: [4Fe-4S] cluster
  Evidence for the pathway: by sequence model
